thioether S-methyltransferase
Rhea reaction RHEA:19613

Enzyme classification: EC 2.1.1.96, thioether S-methyltransferase
Equation: dimethyl sulfide + S-adenosyl-L-methionine = trimethylsulfonium + S-adenosyl-L-homocysteine
Participants:
- dimethyl sulfide: CHEBI:17437; formula C2H6S, charge 0; SMILES CSC
- S-adenosyl-L-methionine [S-adenosyl-L-methionine zwitterion]: CHEBI:59789; formula C15H23N6O5S, charge 1; SMILES C[S+](CC[C@H]([NH3+])C(=O)[O-])C[C@H]1O[C@@H](n2cnc3c(N)ncnc32)[C@H](O)[C@@H]1O
- trimethylsulfonium: CHEBI:17434; formula C3H9S, charge 1; SMILES C[S+](C)C
- S-adenosyl-L-homocysteine [S-adenosyl-L-homocysteine zwitterion]: CHEBI:57856; formula C14H20N6O5S, charge 0; SMILES Nc1ncnc2c1ncn2[C@@H]1O[C@H](CSCC[C@H]([NH3+])C(=O)[O-])[C@@H](O)[C@H]1O
Reaction SMILES (left to right): CSC.C[S+](CC[C@H]([NH3+])C(=O)[O-])C[C@H]1O[C@@H](N2C=NC3=C2N=CN=C3N)[C@H](O)[C@@H]1O>>C[S+](C)C.NC1=NC=NC2=C1N=CN2[C@@H]1O[C@H](CSCC[C@H]([NH3+])C(=O)[O-])[C@@H](O)[C@H]1O
Status: approved, chemically balanced.
Gene Ontology function: GO:0004790 thioether S-methyltransferase activity
Cross-references: MetaCyc THIOETHER-S-METHYLTRANSFERASE-RXN; KEGG R02572

Enzymes curated in Swiss-Prot (4 proteins, 4 organisms):
- Homo sapiens (Human): INMT, Indolethylamine N-methyltransferase (O95050; experimental; PMID:10552930)
- Mus musculus (Mouse): Inmt, Indolethylamine N-methyltransferase (P40936; experimental; PMID:3350800)
- Oryctolagus cuniculus (Rabbit): INMT, Indolethylamine N-methyltransferase (O97972)
- Pongo abelii (Sumatran orangutan) (Pongo pygmaeus abelii): INMT, Indolethylamine N-methyltransferase (Q5RFR7)

Literature: PMID:10552930, PMID:3350800
